GFUS (Homo sapiens): relations recorded in Recon X
These relations were computed from reaction records, so a cited paper may support only one of the underlying steps.

GFUS catalyses a step that follows the step catalysed by GMDS [PMID 8910301, 9525924, 9603974, 23774504, 23922970]; PGD [PMID 4382012, 7419607, 8978909, 13575411, 16756494]; RBKS [PMID 7419607, 15234337, 16756494]; RPE [PMID 4382012, 7419607, 13575411, 16756494]; RPIA [PMID 7419607, 16756494].
GFUS catalyses a step that precedes the step catalysed by FPGT; RPE [PMID 4382012, 7419607, 13575411, 16756494]; RPIA [PMID 7419607, 16756494].
GFUS controls consumption of GDP-4-dehydro-6-deoxy-alpha-D-mannose(2-).
GFUS controls production of GDP-L-fucose(2-).
GFUS controls transport of the chemical alpha-D-ribofuranose 5-phosphate [PMID 7419607, 16756494].